Type: antibody, approved drug

Targets:
α-CGRP (antibody, binding, selective; pKd 8.7; human)
α-CGRP (antibody, binding; pKd 9.9; rat)

Ligand: galcanezumab